Organisms with evidence: Synechococcus elongatus PCC 7942 = FACHB-805, Arabidopsis thaliana, Saccharomyces cerevisiae, Escherichia coli str. K-12 substr. MG1655, Homo sapiens, Corynebacterium glutamicum ATCC 13032, Ectopseudomonas oleovorans
Source: MetaCyc

Reaction steps:
1. a ubiquinone [out] + NADH + H+ => an ubiquinol [out] + NAD+ (EC 1.6.5.9)
   enzyme: NADH dehydrogenase [Synechococcus elongatus], encoded by ndhA (Synpcc7942_1343) + ndhB (Synpcc7942_1415) + ndhC (Synpcc7942_1180) + ndhE (Q31NJ3) + ndhG (Q31NJ4) + ndhL (Synpcc7942_0413) + ndhN (Synpcc7942_2234) + ndhM (Synpcc7942_1982) + ndhK (Synpcc7942_1181) + ndhJ (Synpcc7942_1182) + ndhI (Synpcc7942_1344) + ndhH (Synpcc7942_1743)
   enzyme: NADH-ubiquinone oxidoreductase [Arabidopsis thaliana], encoded by at5g37510 (At5g37510) + at5g08530 (At5g08530) + at2g20360 (At2g20360) + at4g02580 (At4g02580) + TYKY (At1g79010) + at5g11770 (At5g11770) + at5g67590 (At5g67590) + at2g33220 (At2g33220) + at3g03100 (At3g03100) + at2g02050 (At2g02050) + at4g16450 (O23489) + at2g47690 (At2g47690) + at3g08610 (At3g08610) + at5g52840 (At5g52840) + NAD9 (AtMg00070) + at1g49140 (At1g49140) + NAD7 (AtMg00510) + NAD5c (AtMg00060/AtMg00513/AtMg00665) + NAD1a (AtMg00516/AtMg01120/AtMg01275) + at3g47930 (At3g47930) + at5g66510 (At5g66510) + at1g47260 (At1g47260) + at3g48680 (At3g48680) + at5g63510 (At5g63510) + at3g57785 (Q8L3S7) + at2g42310 (Q9SLC8) + at2g27730 (At2g27730) + at2g31490 (Q9SIQ8) + at4g20150 (Q94AL6); activated by amobarbital (allosteric), rotenone (allosteric); located in mitochondrion
   enzyme: NADH:ubiquinone oxidoreductase (internal) [Saccharomyces cerevisiae], encoded by NDI1 (YML120C); inhibited by flavone (uncompetitive), AMP (competitive)
   enzyme: NADH:ubiquinone oxidoreductase 2 (external) [Saccharomyces cerevisiae], encoded by NDE2 (YDL085W); located in mitochondrial inner membrane
   enzyme: NADH:ubiquinone oxidoreductase [Escherichia coli], encoded by ndh (b1109); cofactors: FAD, Cu+, Mg2+; located in inner membrane (sensu Gram-negative Bacteria)
   enzyme: proton-translocating NADH-quinone oxidoreductase [Synechococcus elongatus], encoded by ndhF1 (Q31LR2) + ndhD1 (Synpcc7942_1976) + ndhA (Synpcc7942_1343) + ndhB (Synpcc7942_1415) + ndhC (Synpcc7942_1180) + ndhE (Q31NJ3) + ndhG (Q31NJ4) + ndhL (Synpcc7942_0413) + ndhN (Synpcc7942_2234) + ndhM (Synpcc7942_1982) + ndhK (Synpcc7942_1181) + ndhJ (Synpcc7942_1182) + ndhI (Synpcc7942_1344) + ndhH (Synpcc7942_1743)
   enzyme: NADH:ubiquinone oxidoreductase 1 (external) [Saccharomyces cerevisiae], encoded by NDE1 (YMR145C); located in mitochondrial inner membrane
   enzyme: NADH:ubiquinone oxidoreductase (H+-transporting) [Escherichia coli], encoded by nuoA (b2288) + nuoH (b2282) + nuoJ (b2280) + nuoK (b2279) + nuoL (b2278) + nuoM (b2277) + nuoN (b2276) + nuoI (b2281) + nuoG (b2283) + nuoF (b2284) + nuoE (b2285) + nuoC (b2286) + nuoB (b2287); cofactors: Mg2+, a [2Fe-2S] iron-sulfur cluster, a [4Fe-4S] iron-sulfur cluster, Ca2+; activated by K+; inhibited by myxothiazol, piericidin A, o-phenanthroline, capsaicin, 3-undecyl-2-hydroxyl-1,4-naphthoquinone, Zn2+ (mixed), NAD+ (competitive), La3+; located in inner membrane (sensu Gram-negative Bacteria)
   enzyme: quinone reductase [Arabidopsis thaliana], encoded by at3g12260
   enzyme: quinone reductase [Homo sapiens], encoded by NDUFC2 (HLC1); located in mitochondrial inner membrane, mitochondrion, cytoplasm
   enzyme: quinone reductase [Homo sapiens], encoded by NDUFC1 (O43677), NDUFB2 (O95178), NDUFB3 (O43676), NDUFB9 (Q9Y6M9), NDUFB10 (O96000), NDUFB11 (UNQ111/PRO1064), NDUFA2 (O43678), NDUFA3 (O95167), NDUFA5 (Q16718), NDUFA6 (P56556), NDUFA7 (O95182), NDUFA11 (Q86Y39), NDUFS4 (O43181), NDUFS6 (O75380), NDUFV2 (P19404); located in mitochondrial inner membrane, mitochondrion
   enzyme: quinone reductase [Homo sapiens], encoded by NDUFB1 (O75438), NDUFS3 (O75489); located in nuclear lumen, mitochondrial inner membrane, mitochondrion
   enzyme: quinone reductase [Homo sapiens], encoded by NDUFB4 (O95168); located in nuclear membrane, mitochondrial inner membrane, mitochondrion
   enzyme: quinone reductase [Homo sapiens], encoded by NDUFB5 (O43674), NDUFB6 (O95139), NDUFS2 (O75306), NDUFV3 (P56181); located in mitochondrial inner membrane, mitochondrion, nuclear lumen
   enzyme: quinone reductase [Homo sapiens], encoded by NDUFB7 (P17568), NDUFA8 (P51970), NDUFS5 (O43920); located in mitochondrial intermembrane space, mitochondrial inner membrane, mitochondrion
   enzyme: quinone reductase [Homo sapiens], encoded by NDUFB8 (O95169); located in endoplasmic reticulum, mitochondrial inner membrane, mitochondrion
   enzyme: quinone reductase [Homo sapiens], encoded by NDUFA1 (O15239), NDUFA12 (Q9UI09), NDUFV1 (P49821); located in cytosol, mitochondrial inner membrane, mitochondrion
   enzyme: quinone reductase [Homo sapiens], encoded by NDUFA4L2 (Q9NRX3), MT-ND2 (P03891), MT-ND3 (P03897), MT-ND4 (P03905), MT-ND4L (P03901), MT-ND6 (P03923); located in mitochondrion, mitochondrial inner membrane
   enzyme: quinone reductase [Homo sapiens], encoded by NDUFA9 (Q16795); located in mitochondrial membrane, mitochondrial lumen, mitochondrion, nuclear lumen
   enzyme: quinone reductase [Homo sapiens], encoded by NDUFA10 (O95299); located in cytoplasm, membrane, mitochondrial lumen, mitochondrion
   enzyme: quinone reductase [Homo sapiens], encoded by NDUFA13 (CDA016); located in mitochondrial inner membrane, mitochondrion, cytoplasm, nuclear lumen, nucleus
   enzyme: quinone reductase [Homo sapiens], encoded by NDUFAB1 (O14561); located in mitochondrial membrane, cytosol, mitochondrial lumen, mitochondrion, nuclear lumen
   enzyme: quinone reductase [Homo sapiens], encoded by MT-ND1 (P03886), MT-ND5 (P03915); located in flagellum, mitochondrial inner membrane, mitochondrion
   enzyme: quinone reductase [Homo sapiens], encoded by NDUFS1 (P28331); located in plasma membrane (sensu Animalia), mitochondrial intermembrane space, mitochondrial inner membrane, mitochondrion
   enzyme: quinone reductase [Homo sapiens], encoded by NDUFS7 (O75251); located in plasma membrane (sensu Animalia), flagellum, mitochondrial inner membrane, mitochondrion
   enzyme: quinone reductase [Homo sapiens], encoded by NDUFS8 (O00217); located in membrane, mitochondrion
   enzyme: quinone reductase [Synechococcus elongatus], encoded by cupS (Q8VPV6), cupA (Q8VPV7), ndhF3 (Q8VPV9), ndhD3 (Q31LE7)
   follows step 3
2. NAD+ + ATP => H+ + NADP+ + ADP (EC 2.7.1.M29, 2.7.1.23)
   enzyme: NAD kinase [Homo sapiens], encoded by NADK (O95544); located in cytosol
   enzyme: NAD kinase [Escherichia coli], encoded by nadK (b2615); cofactors: Mg2+; inhibited by NADPH (allosteric), NADH (allosteric); located in cytosol
   enzyme: NAD kinase, gene not recorded (protein NADK1 subunit)
   enzyme: NAD(+) kinase [Saccharomyces cerevisiae], encoded by YEF1 (YEL041W); activated by Ca2+, Co2+, Mn2+, Mg2+; inhibited by mercuric chloride, Zn2+, Li+, Fe2+, Cu2+, Na+
   enzyme: NAD(+) kinase [Saccharomyces cerevisiae], encoded by UTR1 (YJR049C); activated by Mn2+, Zn2+, Mg2+; inhibited by mercuric chloride, NADPH, p-chloromercuribenzoate
   enzyme: NAD(+) kinase [Saccharomyces cerevisiae], encoded by POS5 (YPL188W)
   enzyme: NAD kinase, gene not recorded; inhibited by trifluoperazine, EDTA
   enzyme: NAD kinase [Arabidopsis thaliana], encoded by NADK1, NADK2
3. an aldehyde + NAD+ + H2O => a carboxylate + NADH + 2 H+ (EC 1.2.1.3)
   enzyme: aldehyde:NAD+ oxidoreductase [Saccharomyces cerevisiae], encoded by ALD2 (YMR170C), ALD3 (YMR169C); located in cytosol
   enzyme: aldehyde dehydrogenase [Homo sapiens], encoded by ALDH3A2 (P51648); located in peroxisomal membrane, endoplasmic reticulum
   enzyme: aldehyde dehydrogenase [Homo sapiens], encoded by ALDH2 (P05091)
   enzyme: aldehyde dehydrogenase, gene not recorded (protein potassium-activated aldehyde dehydrogenase, mitochondrial); activated by K+ (allosteric)
   enzyme: 4-trimethylaminobutyraldehyde dehydrogenase [Homo sapiens], encoded by ALDH9A1 (P49189)
   enzyme: aldehyde dehydrogenase [Corynebacterium glutamicum], encoded by ald (Q8NLZ0)
   enzyme: aldehyde dehydrogenase [Saccharomyces cerevisiae], encoded by ALD5 (YER073W); activated by K+ (allosteric); located in mitochondrial lumen
   enzyme: aldehyde dehydrogenase [Saccharomyces cerevisiae], encoded by ALD4; located in mitochondrial lumen
   enzyme: aldehyde dehydrogenase [Pseudomonas oleovorans], encoded by alkH (P12693)
   follows step 1
4. NADH + ATP => H+ + NADPH + ADP (EC 2.7.1.M29, 2.7.1.86)
   enzyme: NADH kinase [Saccharomyces cerevisiae], encoded by UTR1 (YJR049C); activated by Mn2+, Mg2+, Zn2+; inhibited by NADPH, mercuric chloride, p-chloromercuribenzoate
   enzyme: NADH kinase [Saccharomyces cerevisiae], encoded by POS5 (YPL188W)
   enzyme: NADH kinase, gene not recorded (protein NADK3 subunit); inhibited by p-chloromercuribenzoate
   enzyme: NADH kinase, gene not recorded (protein NADK1 subunit)
   enzyme: NADH kinase [Saccharomyces cerevisiae], encoded by YEF1 (YEL041W); activated by Mg2+, Co2+, Ca2+, Mn2+; inhibited by Cu2+, mercuric chloride, Zn2+, Li+, Fe2+, Na+
   enzyme: NADH kinase [Arabidopsis thaliana], encoded by NADK3, NADK1
5. an aldehyde + NADP+ + H2O => a carboxylate + NADPH + 2 H+ (EC 1.2.1.4)
   enzyme: aldehyde dehydrogenase [Saccharomyces cerevisiae], encoded by ALD5 (YER073W), ALD4; located in mitochondrial lumen
   enzyme: aldehyde:NADP+ oxidoreductase [Saccharomyces cerevisiae], encoded by ALD6 (YPL061W); activated by Mg2+ (allosteric); located in cytosol
   enzyme: aldehyde dehydrogenase, gene not recorded (protein potassium-activated aldehyde dehydrogenase, mitochondrial)
   follows step 2

Genes (128): ndhA, ndhB, ndhC, ndhE, ndhG, ndhL, ndhN, ndhM, ndhK, ndhJ, ndhI, ndhH, at5g37510, at5g08530, at2g20360, at4g02580, TYKY, at5g11770, at5g67590, at2g33220, at3g03100, at2g02050, at4g16450, at2g47690, at3g08610, at5g52840, NAD9, at1g49140, NAD7, NAD5c, NAD1a, at3g47930, at5g66510, at1g47260, at3g48680, at5g63510, at3g57785, at2g42310, at2g27730, at2g31490, at4g20150, NDI1, NDE2, ndh, ndhF1, ndhD1, NDE1, nuoA, nuoH, nuoJ, nuoK, nuoL, nuoM, nuoN, nuoI, nuoG, nuoF, nuoE, nuoC, nuoB, at3g12260, NDUFC2, NDUFC1, NDUFB1, NDUFB2, NDUFB3, NDUFB4, NDUFB5, NDUFB6, NDUFB7, NDUFB8, NDUFB9, NDUFB10, NDUFB11, NDUFA1, NDUFA2, NDUFA3, NDUFA4L2, NDUFA5, NDUFA6, NDUFA7, NDUFA8, NDUFA9, NDUFA10, NDUFA11, NDUFA12, NDUFA13, NDUFAB1, MT-ND1, MT-ND2, MT-ND3, MT-ND4, MT-ND4L, MT-ND5, MT-ND6, NDUFS1, NDUFS2, NDUFS3, NDUFS4, NDUFS5, NDUFS6, NDUFS7, NDUFS8, NDUFV1, NDUFV2, NDUFV3, cupS, cupA, ndhF3, ndhD3, NADK, nadK, YEF1, UTR1, POS5, NADK1, NADK2, ALD2, ALDH3A2, ALDH2, ALD3, ALDH9A1, ald, ALD5, ALD4, alkH, NADK3, ALD6

The pathway described above is: mitochondrial NADPH production (yeast)

Identifier: PWY-7269
Pathway class: NAD Metabolism
Part of: superpathway of NAD/NADP-NADH/NADPH interconversion (yeast)
Linked pathways: NAD+ -> NAD de novo biosynthesis II (from tryptophan)
Expected taxonomic range: Fungi
